Organism: Buchnera aphidicola subsp. Schizaphis graminum (strain Sg)

Sub-pathway: IMP from hypoxanthine
Step 1 of 1: Hypoxanthine phosphoribosyltransferase, gene hpt (BUsg_189), UniProt Q8K9U8, EC 2.4.2.8
  hypoxanthine + 5-phospho-alpha-D-ribose 1-diphosphate => IMP + diphosphate [RHEA:17973]
  guanine + 5-phospho-alpha-D-ribose 1-diphosphate => GMP + diphosphate [RHEA:25424]
  Cofactors: Mg(2+)
  Location: Cytoplasm
  Function: Purine salvage pathway enzyme which catalyzes the transfer of the ribosyl-5-phosphate group from 5-phospho-alpha-D-ribose 1-diphosphate (PRPP) to the N9 position of hypoxanthine to yield IMP (inosine 5'-monophosphate). To a lesser extent, can also act on guanine leading to GMP, but shows a highly less efficient activity with xanthine.
  Evidence for the pathway: by similarity

Pathway: IMP biosynthesis via salvage pathway (purine metabolism) in Buchnera aphidicola subsp. Schizaphis graminum (strain Sg).
